EC 1.7.1.12: N-hydroxy-2-acetamidofluorene reductase

Other names: N-hydroxy-2-acetylaminofluorene reductase
Class: Oxidoreductases (EC 1.-.-.-) > Acting on other nitrogenous compounds as donors (EC 1.7.-.-) > With NAD(+) or NADP(+) as acceptor (EC 1.7.1.-)
Reaction catalysed:
- 2-acetamidofluorene + NAD(+) + H2O = N-hydroxy-2-acetamidofluorene + NADH + H(+)
- 2-acetamidofluorene + NADP(+) + H2O = N-hydroxy-2-acetamidofluorene + NADPH + H(+)
Rhea reactions: 2-acetamidofluorene + NAD(+) + H2O = N-hydroxy-2-acetamidofluorene + NADH + H(+) (RHEA:13109); 2-acetamidofluorene + NADP(+) + H2O = N-hydroxy-2-acetamidofluorene + NADPH + H(+) (RHEA:13113)
Comments:
- Also acts, more slowly, on N-hydroxy-4-acetamidobiphenyl.
- Formerly EC 1.6.6.13.
